Apoptosis leads to Reduction, 17beta-estradiol synthesis by ovarian granulosa cells
Key event relationship 3327, AOP-Wiki
Upstream event: Apoptosis
Downstream event: Reduction, 17beta-estradiol synthesis by ovarian granulosa cells

Part of:
- Oxidative Stress in the Fish Ovary Leads to Reproductive Impairment via Reduced Vitellogenin Production (AOP 540)